GDP-L-fucose biosynthesis II (from L-fucose)

Source: MetaCyc pathway diagram

Processes:
1. ATP + L-fucopyranose => ADP + β-L-fucose 1-phosphate + H+
   catalysed by: L-fucokinase
2. H+ + β-L-fucose 1-phosphate + GTP => diphosphate + GDP-β-L-fucose
   catalysed by: GDP-L-fucose pyrophosphorylase

Identifier: PWY-6
